Curated chemical-gene interactions, Comparative Toxicogenomics Database
Organism: Homo sapiens

Interactions in context:
- the compound analog inhibits the reaction [Hemin results in increased secretion of CRH protein] (PMID 11232018)

Compound: mesoporphyrin IX (MeSH C031468)
